# Ceruletide diethylamine (USAN)
KEGG drug D03443
Also called: Tymtran (TN)

Properties
  Formula: C58H73N13O21S2. (C4H11N)x

Efficacy
  Stimulant (gastric secretory)

Targets
  CCKAR

Pathways of the targets
  Neuroactive ligand-receptor interaction (hsa04080)
  Pancreatic secretion (hsa04972)

Classification
  Anatomical Therapeutic Chemical (ATC) classification > V VARIOUS > V04 DIAGNOSTIC AGENTS > V04C OTHER DIAGNOSTIC AGENTS > V04CC Tests for bile duct patency > V04CC04 Ceruletide
  Target-based classification of drugs > G Protein-coupled receptors > Rhodopsin family > Cholecystokinin > CCKAR

Comment
  ATC code: V04CC04
  Chemical structure group: DG01165

Cross-references
  CAS: 71247-25-1
  PubChem: 17397583
  ChEBI: 59223
  LigandBox: D03443
  NIKKAJI: J311.513E
